MNXR100710: Heparan-glucosaminide N-acetyltransferase, lysosomal

Reaction: acetyl-CoA (MNXM1104266) [side 1] + Heparan sulfate, degradation product 7 (MNXM11775) [side 2] = Heparan sulfate, degradation product 8 (MNXM11776) [side 2] + CoA (MNXM727276) [side 1]
Not balanced or not checked. Transport between compartments.

The same reaction in each source database:
- BiGG HSAT2ly (Heparan-glucosaminide N-acetyltransferase, lysosomal): Coenzyme A [cytosol] + H+ [lysosome] + Heparan sulfate, degradation product 8 [lysosome] = Acetyl-CoA [cytosol] + Heparan sulfate, degradation product 7 [lysosome]
